# dTDP-fucopyranose mutase
KEGG ortholog K20678
Symbol: fcf2
EC: 5.4.99.59

[Reactions catalysed]
dTDP-D-fucose <=> dTDP-alpha-D-fucofuranose (R10536)

[Pathways]
Polyketide sugar unit biosynthesis (map00523)
O-Antigen nucleotide sugar biosynthesis (map00541)
Metabolic pathways (map01100)
Biosynthesis of secondary metabolites (map01110)
Biosynthesis of nucleotide sugars (map01250)

[Modules]
dTDP-D-Fucf biosynthesis, Glc-1P => dTDP-D-Fucf (M01027)

[Functional classification]
Enzymes > 5. Isomerases > 5.4  Intramolecular transferases > 5.4.99  Transferring other groups > 5.4.99.59  dTDP-fucopyranose mutase

[Cross-references]
COG: COG0562

[References]
Wang Q et al. Characterization of the dTDP-D-fucofuranose biosynthetic pathway in Escherichia coli O52. Mol Microbiol 70:1358-67 (2008) doi:10.1111/j.1365-2958.2008.06449.x
